naphtho(1,2-a)pyrene
Rattus norvegicus, Comparative Toxicogenomics Database, MeSH C519128

Naphtho(1,2-a)pyrene results in increased activity of protein:
- Ahr (PMID 25500124)
